Glyphosate: biotransformation pathway (enviPath, EAWAG-BBD)

Glyphosate, also known by the trade name Roundup, is a broad-spectrum herbicide widely used in the United States and elsewhere. It is moderately biodegradable, largely due to soil microorganisms. It is representative of a broad class of compounds, known as phosphonic acids, which contain a direct carbon-to-phosphorus (C-P) bond. Although the C-P bond is chemically very stable, many bacteria, even enteric bacteria such as Escherichia coli, have the ability to enzymatically cleave the bond to liberate inorganic phosphate. In almost all studies of glyphosate metabolism, it was the sole source of phosphorous. However the organisms investigated were not capable of using it as a source of carbon or nitrogen. Because the pathway utilizing the intermediate aminomethylphosphonic acid (AMPA) (pathway shown on the right below) has been found in organisms archived prior to the introduction of glyphosate, it has been postulated that the ability to degrade glyphosate is naturally present in the environment ([http://www.ncbi.nlm.nih.gov/pubmed/7946467|Kertesz et al, 1994]). However, the prevalence of the sarcosine intermediate pathway (shown on the left below) in isolates from glyphosate enriched sources ([http://www.ncbi.nlm.nih.gov/pubmed/7632402|Dick and Quinn, 1995]) suggests that this pathway is selected for in these environments, possibly because the pathway is more favorable to the organisms. Glyphosate kills plants and bacteria by inhibiting the bacterial and plant enzyme enolpyruvylshikimate-phosphate synthase (EPSPS). Monsanto has developed a way to introduce a bacterial gene for a glyphosate-resistant EPSPS into plants, so that glyphosate can be used for weed control on otherwise glyphosate-susceptible crops.